# References for The Plasmodium Plasma Membrane Resident Transporter 1 (PMRT1) Family (TC 9.B.436)

Wichers, J.S., P. Mesén-Ramírez, G. Fuchs, J. Yu-Strzelczyk, J. Stäcker, H. von Thien, A. Alder, I. Henshall, B. Liffner, G. Nagel, C. Löw, D. Wilson, T. Spielmann, S. Gao, T.W. Gilberger, A. Bachmann, and J. Strauss. (2022). PMRT1, a -Specific Parasite Plasma Membrane Transporter, Is Essential for Asexual and Sexual Blood Stage Development. mBio 13: e0062322.